# mtDNA maintenance

Organism: Mus musculus
Source: MitoCarta3.0 (Rath et al. 2021, PMID:33174596)

Members (4):
- Mutyh (mutY DNA glycosylase): (matrix)
- Pif1 (PIF1 5'-to-3' DNA helicase): (matrix)
- Polq (polymerase (DNA directed), theta): (matrix)
- Ppa2 (pyrophosphatase (inorganic) 2): (matrix)

Further genes annotated to more specific terms (27):
- Endog (endonuclease G)
- Top1mt (DNA topoisomerase 1, mitochondrial)
- Top3a (topoisomerase (DNA) III alpha)
- Polb (polymerase (DNA directed), beta)
- Poldip2 (polymerase (DNA-directed), delta interacting protein 2)
- Atad3a (ATPase family, AAA domain containing 3A)
- Mgme1 (mitochondrial genome maintenance exonuclease 1)
- Lig3 (ligase III, DNA, ATP-dependent)
- Exog (exo/endonuclease G)
- Polg2 (polymerase (DNA directed), gamma 2, accessory subunit)
- Polg (polymerase (DNA directed), gamma)
- Twnk (twinkle mtDNA helicase)
- Mterf1b (mitochondrial transcription termination factor 1b)
- Primpol (primase and polymerase (DNA-directed))
- Ssbp1 (single-stranded DNA binding protein 1)
- Recql4 (RecQ protein-like 4)
- Dna2 (DNA replication helicase/nuclease 2)
- Mettl4 (methyltransferase 4, N6-adenosine)
- Polrmt (polymerase (RNA) mitochondrial (DNA directed))
- Tfam (transcription factor A, mitochondrial)
- Mterf2 (mitochondrial transcription termination factor 2)
- Ung (uracil DNA glycosylase)
- Tfb2m (transcription factor B2, mitochondrial)
- Ogg1 (8-oxoguanine DNA-glycosylase 1)
- Apex1 (apurinic/apyrimidinic endonuclease 1)
- Rnaseh1 (ribonuclease H1)
- Mterf1a (mitochondrial transcription termination factor 1a)

Parent terms: is a Mitochondrial central dogma
Child terms with annotated genes: mtDNA replication (14); mtDNA nucleoid (11); mtDNA stability and decay (3); mtDNA repair (9); mtDNA modifications (1)
